Pathway figure: MicroRNAs in Metabolism and Metabolic Disorders
Paper: MicroRNAs in Metabolism and Metabolic Disorders. Veerle Rottiers, et al. Nat Rev Mol Cell Biol. ;13(4):239-250. PMC4021399, F4
Candidate Homo sapiens genes, from OCR of the figure and alias matching: CLU, APOA2, APOE, ABCA1, ALB, APOA1, SMPD3

Caption: MiRNAs such as miR-375 and miR-223 are produced in peripheral tissues and incorporated in exosomes through a mechanism controlled by nSMase2, the rate limiting enzyme in ceramide biosynthesis, and transported in the blood. Some miRNAs are also bound to high-density lipoproteins (HDL), incorporation of microRNAs into HDL is controlled by the cholesterol transporter ABCA and by nSMase. Uptake of RNA and miRNAs from exosomes in target cells does not require binding to a specific receptor. MiRNAs associated with HDL are thought to be trafficked to the liver through the reverse cholesterol transport (RCT) pathway and taken up by a scavenger receptor B I-dependent mechanism. Once inside target cells, miRNAs can then exert inhibitory effects on a range of target genes.
